Pathway figure: Schematic of the possible signaling pathway of leukocyte immunoglobulin‐like receptor A3 (LILRA3)
Paper: Leukocyte immunoglobulin‐like receptor A3 is increased in IBD patients and functions as an anti‐inflammatory modulator. X. Lan, et al. Clin Exp Immunol. 2021 Feb;203(2):286-303. PMC7806419, F7
Automatic matches of the figure's words to Homo sapiens gene names (unchecked): HLA-C, HLA-G, LILRA3, PDK1

Caption: A schematic of the possible signaling pathway of leukocyte immunoglobulin‐like receptor A3 (LILRA3) . LILRA3 might interact with one of the listed or unknown ligands and trigger phosphoinositide 3‐kinase/protein kinase (PI3K/Akt) and PI3K/mitogen‐activated protein kinase/extracellular signal‐regulated kinase (PI3K/MEK/Erk) signaling to regulate U937 cell proliferation. LILRA3 might directly/indirectly inhibit class O forkhead box transcription factors (Foxo3a) phosphorylation. Whether Foxo3a plays a role in LILRA3‐induced cell proliferation needs to be further investigated.
